Curated chemical-gene interactions, Comparative Toxicogenomics Database
Organism: Mus musculus

Interactions in context:
- ACE2 protein affects the abundance of the compound (PMID 27649628)

Compound: angiotensin I (1-9) (MeSH C506331)
